TGM5: pathway-derived functional interactions
Reactome functional interaction network. Organism: Homo sapiens.

TGM5 acts on [catalysis] EVPL, IVL, PPL, TGM1.